# NCOA2
Type: protein
Organism: Homo sapiens
Identifier: Q15596
Protein name: Nuclear receptor coactivator 2

Curated causal relations that act on it:
- CDK9 (Cyclin-dependent kinase 9) up-regulates the activity of NCOA2 by phosphorylation at Ser487 (GQPTSMLsPRHRMSP), Ser469 (NYALKMNsPSQSSPG), Ser493 (LSPRHRMsSPGVAGS), Ser499 (MSPGVAGsPRIPPSQ).
  Evidence (PMID 29170386; Homo sapiens, macrophage): Interestingly, GRIP1 is phosphorylated at an N-terminal serine cluster by cyclin-dependent kinase-9 (CDK9), which is recruited into GC-induced GR:GRIP1:CDK9 hetero-complexes, producing distinct GRE-specific GRIP1 phospho-isoforms. Phosphorylation potentiates GRIP1 coactivator but, remarkably, not its corepressor properties.
- ESR1 (Estrogen receptor) increases the expression of NCOA2 by transcriptional regulation (indirect).
  Evidence (PMID 11477071; Homo sapiens): Er_ mutants unable to bind coactivators drastically decrease estradiol regulation of ap-1-mediated transcription and overexpression of the coactivator grip1